Organism: Arabidopsis thaliana
Assembly: Heterotetramer

Components:
myo-inositol hexakisphosphate (CHEBI:17401), 1 copy
zinc(2+) (CHEBI:29105), 3 copies
TIR1 (Protein TRANSPORT INHIBITOR RESPONSE 1, UniProt Q570C0), 1 copy
CUL1 (Cullin-1, UniProt Q94AH6), 1 copy
RBX1B (RING-box protein 1b, UniProt Q9M2B0), 1 copy
ASK3 (SKP1-like protein 3, UniProt Q9SL93), 1 copy

Ligands: indole-3-acetic acid (IAA) (CHEBI:16411)
EC: 2.3.2.27
Evidence: biological system reconstruction evidence based on inference from background scientific knowledge used in manual assertion (ECO:0005547)
References: PMID 17410169, PMID 21554755

Complex: SCF(TIR1) ubiquitin ligase complex, variant CUL1-RBX1B-ASK3
Complex Portal accession: CPX-1537
Also called: CRL1 complex; Cullin-RING Ligase 1 complex; Cullin-RING ubiquitin Ligase 1 complex; Cullin-Really Interesting New Gene E3 Ligase 1; Cullin-RING E3 ubiquitin ligase 1; SCF-TIR1 ubiquitin-ligase complex

SCF-TIR1 is a member of the SCF (Skp1-Cullin-F-box) E3 ubiquitin ligase family, which catalyse the last step of ubiquitination cascade, promoting transfer of ubiquitin from an E2 enzyme to form a covalent bond with a substrate lysine. It perceives auxin signal and degrades Aux/IAA transcription repressors.

Properties: CUL1 is elongated and functions as a scaffold in the complex. ASK3 binds to the N-terminal region of CUL1 and acts as an adapter recruiting the F-box protein TIR1 which binds to indole-3-acetic acid (IAA) and the substrate, Aux/IAA transcription repressors. RBX1B binds to the C-terminal cullin-homology domain of CUL1 and recruits E2 enzyme. The leucine-rich repeat domain of TIR1 contains an inositol hexakisphosphate co-factor and recognizes auxin and the Aux/IAA polypeptide substrate through a single surface pocket. Anchored to the base of the TIR1 pocket, auxin binds to a partially promiscuous site. Docked on top of auxin, the Aux/IAA substrate peptide occupies the rest of the TIR1 pocket and completely encloses the hormone-binding site. By filling in a hydrophobic cavity at the protein interface, auxin enhances the TIR1-substrate interactions by acting as a molecular glue.

Gene Ontology: response to auxin (GO:0009733); SCF ubiquitin ligase complex (GO:0019005); auxin-activated signaling pathway (GO:0009734)